Organism: Shewanella baltica (strain OS185)

Sub-pathway: succinate from succinyl-CoA (ligase route)
Step 1 of 1: Succinate--CoA ligase [ADP-forming] subunit beta, gene sucC (Shew185_2506), UniProt A6WPA4, EC 6.2.1.5
  succinyl-CoA + ADP + phosphate => succinate + ATP + CoA [RHEA:17661]
  succinyl-CoA + GDP + phosphate => GTP + succinate + CoA [RHEA:22120]
  Cofactors: Mg(2+)
  Function: Succinyl-CoA synthetase functions in the citric acid cycle (TCA), coupling the hydrolysis of succinyl-CoA to the synthesis of either ATP or GTP and thus represents the only step of substrate-level phosphorylation in the TCA. The beta subunit provides nucleotide specificity of the enzyme and binds the substrate succinate, while the binding sites for coenzyme A and phosphate are found in the alpha subunit.
  Evidence for the pathway: by sequence model

Pathway: tricarboxylic acid cycle (carbohydrate metabolism) in Shewanella baltica (strain OS185).
